Pathway figure: Metabolic adaptations of cancer cells
Paper: Targeting Metabolism to Induce Cell Death in Cancer Cells and Cancer Stem Cells. Claire Pecqueur, et al. Int J Cell Biol. 2013;2013:805975. PMC3583110, F1

Caption: Metabolic adaptations of cancer cells. Glucose and glutamine are the 2 major substrates used by cancer cells. Glucose is imported into the cells through glucose transporters (GLUT) where it is phosphorylated by Hexokinase (HK). It will then be either metabolized through glycolysis or diverted to the pentose phosphate pathway (PPP). Glucose-derived pyruvate is mainly converted into lactate in cancer cells instead of being imported into mitochondria to be oxidized in acetyl CoA to support mitochondrial energy production. MYC enables cancer cells to maximize glutamine uptake from the extracellular space through the upregulation of the glutamine transporter. Once glutamine enters the cell, it can be metabolized through glutaminolysis to provide glutamate. The transamination of glutamate to αKG will feed the TCA cycle (adapted from Vander-Heiden et al. []). αKG: α-KetoGlutarate; TCA: tricarboxylic acid cycle; PDH: pyruvate dehydrogenase; LDH: lactate dehydrogenase; PDK: PDH-kinase; PK: pyruvate kinase; PEP: phosphoenolpyruvate; GLS: glutamine synthase; SDH: succinate dehydrogenase; FH: fumarate hydratase; 2-HG: 2D-hydroxyGlutarate; IDH: isocitrate dehydrogenase; HK: hexokinase; GAPDH: glyceraldehyde 3-phosphate dehydrogenase.
